PUP2 (SGD:S000003485)
GO-CAM causal activity model. Organism: Saccharomyces cerevisiae S288C.

Annotated activities:
- PUP2 has no recorded molecular function [no data found: GO_REF:0000015]
- PUP2 acts in proteasomal ubiquitin-independent protein catabolic process [direct assay: PMID 19162040]
- PUP2 acts in proteasome-mediated ubiquitin-dependent protein catabolic process [direct assay: PMID 19029916]
Other statements:
- PUP2 (located in proteasome storage granule) [direct assay: PMID 18504300]
- PUP2 (part of proteasome core complex, alpha-subunit complex) [direct assay: PMID 9087403]